Reaction: cyanurate (MNXM1100781) + isopropylamine (MNXM2831) = N-isopropylammelide (MNXM1102146) + H(+) (MNXM1) + H2O (WATER)
Mass and charge balanced.
Compounds:
- cyanurate (MNXM1100781; chebi:38028), C3H3N3O3, charge 0, SMILES OC1=NC(O)=NC(O)=N1
- isopropylamine (MNXM2831; chebi:57492), C3H10N, charge 1, SMILES CC(C)[NH3+]
- N-isopropylammelide (MNXM1102146; chebi:17247), C6H10N4O2, charge 0, SMILES CC(C)NC1=NC(O)=NC(O)=N1
- H(+) (MNXM1; mnx:PROTON), H, charge 1, SMILES [H+]
- H2O (WATER; mnx:WATER), H2O, charge 0, SMILES [H]O[H]

The same reaction in each source database:
- KEGG: N-Isopropylammelide + H2O <=> Cyanuric acid + Isopropylamine
- MetaCyc: H+ + N-isopropylammelide + H2O => cyanuric acid + isopropylamine
- Rhea: N-isopropylammelide + H2O + H(+) = isopropylamine + cyanurate
- ModelSEED: H2O + H+ + N-Isopropylammelide = Cyanuric acid + 2-Propanamine

Names: N-isopropylammelide isopropylaminohydrolase; N-Isopropylammelide isopropylaminohydrolase; AtzC; R05560
EC numbers: 3.5.4.42 (N-isopropylammelide isopropylaminohydrolase); 3.5.99.4 (Transferred entry: 3.5.4.42)
Source identifiers: KEGG R05560, MetaCyc R123-RXN, Rhea 23608, ModelSEED rxn03846
MetaNetX MNXR139380
